MNXR102258: Cytochrome P450 17A1

Reaction: acetate + NADP(+) + androst-4-ene-3,17-dione + H2O = 17alpha-hydroxyprogesterone + O2 + NADPH
Mass and charge balanced.
Compounds:
- acetate (MNXM26; chebi:30089), C2H3O2, charge -1, SMILES CC(=O)[O-]
- NADP(+) (MNXM5; chebi:58349), C21H25N7O17P3, charge -3, SMILES NC(=O)C1=CC=C[N+]([C@@H]2O[C@H](COP(=O)([O-])OP(=O)([O-])OC[C@H]3O[C@@H](N4C=NC5=C4N=CN=C5N)[C@H](OP(=O)([O-])[O-])[C@@H]3O)[C@@H](O)[C@H]2O)=C1
- androst-4-ene-3,17-dione (MNXM730402; chebi:16422), C19H26O2, charge 0, SMILES C[C@]12CCC(=O)C=C1CC[C@@H]1[C@@H]2CC[C@]2(C)C(=O)CC[C@@H]12
- H2O (WATER; mnx:WATER), H2O, charge 0, SMILES [H]O[H]
- 17alpha-hydroxyprogesterone (MNXM730450; chebi:17252), C21H30O3, charge 0, SMILES CC(=O)[C@@]1(O)CC[C@H]2[C@@H]3CCC4=CC(=O)CC[C@]4(C)[C@H]3CC[C@@]21C
- O2 (MNXM735438; chebi:15379), O2, charge 0, SMILES O=O
- NADPH (MNXM738702; chebi:57783), C21H26N7O17P3, charge -4, SMILES NC(=O)C1=CN([C@@H]2O[C@H](COP(=O)([O-])OP(=O)([O-])OC[C@H]3O[C@@H](N4C=NC5=C4N=CN=C5N)[C@H](OP(=O)([O-])[O-])[C@@H]3O)[C@@H](O)[C@H]2O)C=CC1
EC numbers: 1.14.13.54 (ketosteroid monooxygenase)

The same reaction in each source database:
- BiGG P45017A4r_cho (Cytochrome P450 17A1): H2O H2O + Nicotinamide adenine dinucleotide phosphate + Androst-4-ene-3,17-dione + Acetate = Nicotinamide adenine dinucleotide phosphate - reduced + O2 O2 + 17alpha-Hydroxyprogesterone
- BiGG RE1096C (RE1096): Acetate + H2O H2O + Nicotinamide adenine dinucleotide phosphate + Androst-4-ene-3,17-dione = Nicotinamide adenine dinucleotide phosphate - reduced + O2 O2 + 17alpha-Hydroxyprogesterone
- BiGG RE1096M (RE1096): Acetate + H2O H2O + Nicotinamide adenine dinucleotide phosphate + Androst-4-ene-3,17-dione = Nicotinamide adenine dinucleotide phosphate - reduced + O2 O2 + 17alpha-Hydroxyprogesterone
- KEGG R08206: 17alpha-Hydroxyprogesterone + NADPH + H+ + Oxygen <=> Androstenedione + Acetate + NADP+ + H2O
- MetaCyc RXN-7819: 17-alpha-hydroxyprogesterone + NADPH + dioxygen => androstenedione + acetate + NADP+ + H2O
- Rhea 21628: 17alpha-hydroxyprogesterone + NADPH + O2 = androst-4-ene-3,17-dione + acetate + NADP(+) + H2O
- ModelSEED rxn11740 (R08206; 17alpha-hydroxyprogesterone, NADPH2:oxygen oxidoreductase (20-hydroxylating, side-chain cleaving); androstenedione, NADPH2:oxygen oxidoreductase (17-hydroxylating, lactonizing); ketosteroid monooxygenase; ketosteroid,NADPH:oxygen oxidoreductase (20-hydroxylating, ester-producing/20-hydroxylating, side-chain cleaving/17-hydroxylating, lactonizing); progesterone, NADPH2:oxygen oxidoreductase (20-hydroxylating, ester-producing); steroid-ketone monooxygenase): NADPH + O2 + 17alpha-Hydroxyprogesterone = H2O + NADP + Acetate + Androstenedione
- VMH RE1096C: O2 + Nicotinamide adenine dinucleotide phosphate - reduced + 17alpha-hydroxyprogesterone => Water + Nicotinamide adenine dinucleotide phosphate + Acetate + androst-4-ene-3,17-dione
- VMH RE1096M: O2 + Nicotinamide adenine dinucleotide phosphate - reduced + 17alpha-hydroxyprogesterone => Water + Nicotinamide adenine dinucleotide phosphate + Acetate + androst-4-ene-3,17-dione
- VMH RE1096R: O2 + Nicotinamide adenine dinucleotide phosphate - reduced + 17alpha-hydroxyprogesterone => Water + Nicotinamide adenine dinucleotide phosphate + androst-4-ene-3,17-dione + Acetate
